1,6-anhydro-N-acetylmuramate degradation in Salmonella enteritidis PT4 (strain P125109)

Class: Amino-sugar metabolism

Member: Anhydro-N-acetylmuramic acid kinase, gene anmK (SEN1601), UniProt B5QV13, EC 2.7.1.170
  1,6-anhydro-N-acetyl-beta-muramate + ATP + H2O = N-acetyl-D-muramate 6-phosphate + ADP + H(+) [RHEA:24952]
  Function: Catalyzes the specific phosphorylation of 1,6-anhydro-N-acetylmuramic acid (anhMurNAc) with the simultaneous cleavage of the 1,6-anhydro ring, generating MurNAc-6-P. Is required for the utilization of anhMurNAc either imported from the medium or derived from its own cell wall murein, and thus plays a role in cell wall recycling.
  Evidence for the pathway: by sequence model
Member: N-acetylmuramic acid 6-phosphate etherase, gene murQ (SEN2551), UniProt B5QTT8, EC 4.2.1.126
  N-acetyl-D-muramate 6-phosphate + H2O = N-acetyl-D-glucosamine 6-phosphate + (R)-lactate [RHEA:26410]
  Evidence for the pathway: by sequence model
